Hydrocortisone valerate (USP)
KEGG drug D02288
Also called: Westcort (TN)

Properties
Formula: C26H38O6
Exact mass: 446.2668
Mol weight: 446.58

Efficacy
Anti-inflammatory, Glucocorticoid receptor agonist

Targets
NR3C1 (GR)

Pathways of the targets
Neuroactive ligand-receptor interaction (hsa04080)

Metabolism
Enzyme: CYP3A

Class
Anti-inflammatory
DG01955  Corticosteroid
DG02068  Glucocorticoid
Metabolizing enzyme substrate
DG01633  CYP3A/CYP3A4 substrate

Classification
Anatomical Therapeutic Chemical (ATC) classification > A ALIMENTARY TRACT AND METABOLISM > A01 STOMATOLOGICAL PREPARATIONS > A01A STOMATOLOGICAL PREPARATIONS > A01AC Corticosteroids for local oral treatment > A01AC03 Hydrocortisone
Anatomical Therapeutic Chemical (ATC) classification > A ALIMENTARY TRACT AND METABOLISM > A07 ANTIDIARRHEALS, INTESTINAL ANTIINFLAMMATORY/ANTIINFECTIVE AGENTS > A07E INTESTINAL ANTIINFLAMMATORY AGENTS > A07EA Corticosteroids acting locally > A07EA02 Hydrocortisone
Anatomical Therapeutic Chemical (ATC) classification > C CARDIOVASCULAR SYSTEM > C05 VASOPROTECTIVES > C05A AGENTS FOR TREATMENT OF HEMORRHOIDS AND ANAL FISSURES FOR TOPICAL USE > C05AA Corticosteroids > C05AA01 Hydrocortisone
Anatomical Therapeutic Chemical (ATC) classification > D DERMATOLOGICALS > D07 CORTICOSTEROIDS, DERMATOLOGICAL PREPARATIONS > D07A CORTICOSTEROIDS, PLAIN > D07AA Corticosteroids, weak (group I) > D07AA02 Hydrocortisone
Anatomical Therapeutic Chemical (ATC) classification > D DERMATOLOGICALS > D07 CORTICOSTEROIDS, DERMATOLOGICAL PREPARATIONS > D07X CORTICOSTEROIDS, OTHER COMBINATIONS > D07XA Corticosteroids, weak, other combinations > D07XA01 Hydrocortisone
Anatomical Therapeutic Chemical (ATC) classification > H SYSTEMIC HORMONAL PREPARATIONS, EXCL. SEX HORMONES AND INSULINS > H02 CORTICOSTEROIDS FOR SYSTEMIC USE > H02A CORTICOSTEROIDS FOR SYSTEMIC USE, PLAIN > H02AB Glucocorticoids > H02AB09 Hydrocortisone
Anatomical Therapeutic Chemical (ATC) classification > S SENSORY ORGANS > S01 OPHTHALMOLOGICALS > S01B ANTIINFLAMMATORY AGENTS > S01BA Corticosteroids, plain > S01BA02 Hydrocortisone
Anatomical Therapeutic Chemical (ATC) classification > S SENSORY ORGANS > S01 OPHTHALMOLOGICALS > S01C ANTIINFLAMMATORY AGENTS AND ANTIINFECTIVES IN COMBINATION > S01CB Corticosteroids/antiinfectives/mydriatics in combination > S01CB03 Hydrocortisone
Anatomical Therapeutic Chemical (ATC) classification > S SENSORY ORGANS > S02 OTOLOGICALS > S02B CORTICOSTEROIDS > S02BA Corticosteroids > S02BA01 Hydrocortisone
USP drug classification > Dermatological Agents > Dermatitis and Pruitus Agents > Glucocorticoids, Medium Potency > Hydrocortisone
USP drug classification > Hormonal Agents, Stimulant/Replacement/Modifying (Adrenal) > Hydrocortisone
Drug groups > Anti-inflammatory > DG01955  Corticosteroid > DG02068  Glucocorticoid > DG00012  Hydrocortisone
Drug groups > Metabolizing enzyme substrate > DG01633  CYP3A/CYP3A4 substrate > DG00012  Hydrocortisone
Target-based classification of drugs > Nuclear receptors > Estrogen like receptors > 3-Ketosteroid receptor > NR3C1 (GR)
Drug metabolizing enzymes and transporters [br08309.html] > Drug metabolizing enzymes
Topical steroids potency [br08317.html] > Classification in the USA

Comment
ATC code: A01AC03 A07EA02 C05AA01 D07AA02 D07XA01 H02AB09 S01BA02 S01CB03 S02BA01
Chemical structure group: DG00012
Product (DG00012): D00088<JP/US> D00165<US> D00977<JP> D00978<JP/US> D01619<JP/US> D01886<JP> D02288<US>

Cross-references
CAS: 57524-89-7
PubChem: 7849347
LigandBox: D02288
J-GLOBAL: J14.546G
